Type: protein
Organism: Homo sapiens

Curated causal relations that act on it:
- Ub:E2 (complex: E2 conjugating enzyme, Ubiquitin) up-regulates the activity of [this protein] by ubiquitination.
  Evidence (PMID 34199813; Homo sapiens): The ubiquitination process is mediated sequentially by three classes of enzymes consisting of a Ub-activating enzyme E1, a Ub-conjugating enzyme E2, and a Ub ligase E3. Ub is first activated by E1 in an adenosine 5′-triphosphate (ATP)-dependent manner t

Regulated entity: MARCHF1
Identifier: Q8TCQ1
Protein name: E3 ubiquitin-protein ligase MARCHF1